Reaction: 3-(5'-methylthio)pentylmalate:NAD+ oxidoreductase (decarboxylating)
KEGG reaction R08636

[Equation]
3-(5'-Methylthio)pentylmalic acid + NAD+ <=> 2-Oxo-8-methylthiooctanoic acid + CO2 + NADH + H+

[Compounds]
- NAD+ (C00003, C21H28N7O14P2)
- NADH (C00004, C21H29N7O14P2)
- CO2 (C00011, CO2)
- H+ (C00080, H)
- 3-(5'-Methylthio)pentylmalic acid (C17223, C10H18O5S)
- 2-Oxo-8-methylthiooctanoic acid (C17224, C9H16O3S)

[Substrate-product pairs]
- 3-(5'-Methylthio)pentylmalic acid / 2-Oxo-8-methylthiooctanoic acid (RC00114)

[Pathways]
- Glucosinolate biosynthesis (map00966)
- 2-Oxocarboxylic acid metabolism (map01210)

[Enzymes]
- (EC 1.1.1.-)

[Orthologs]
- 3-isopropylmalate/methylthioalkylmalate dehydrogenase (MAM-D, IMDH3, K21360): Arabidopsis IMD1

[Comment]
- two-step reaction (similar to R10052, R04426+R01652)
